A KEGG ortholog group

Functional classification
KEGG Orthology (KO) > Brite Hierarchies > Protein families: signaling and cellular processes > Secretion system
KEGG Orthology (KO) > Brite Hierarchies > Protein families: signaling and cellular processes > Bacterial motility proteins
Secretion system > Type II secretion system > Pilin secretion/fimbrial assembly protein
Bacterial motility proteins > Pilus system > Pilus assembly proteins

The ortholog described above: type IV pilus assembly protein PilW
KEGG ortholog K02672
Symbol: pilW

Genes in model organisms
Pseudomonas aeruginosa PAO1: pilW
